A pathway in Mus musculus.

Interactions (the order is not curated; it follows the arrows of the diagram):
1. (Prkaa (Prkaa1), Prkaa2) -> Ppargc1a
2. (Prkaa (Prkaa1), Prkaa2) -| Hmgcr (Foxa1)
3. (Prkaa (Prkaa1), Prkaa2) -| Elavl1
4. (Prkaa (Prkaa1), Prkaa2) -| Srebf1
5. (Prkaa (Prkaa1), Prkaa2) -| Lipe
6. (Prkaa (Prkaa1), Prkaa2) -| Acaca
7. (Prkaa (Prkaa1), Prkaa2) -| (Gys1, Gys2)
8. (Prkaa (Prkaa1), Prkaa2) -| Tbc1d1
9. (Prkaa (Prkaa1), Prkaa2) -> (Pfkfb2, Pfkfb1, Pfkfb3, Pfkfb4)
10. (Prkaa (Prkaa1), Prkaa2) -| (Mlst8, Mtor, Rptor)
11. (Prkaa (Prkaa1), Prkaa2) -> (Tsc2, Tsc1)
12. Hmgcr (Foxa1) -> Cholesterol synthesis (dashed line)
13. Elavl1 -> Nuclear to cytoplasm translocation (dashed line)
14. Srebf1 -> Fatty acid biosynthesis (dashed line)
15. Lipe -> Lypolysis (dashed line)
16. Acaca -> Fatty acid biosynthesis (dashed line)
17. (Gys1, Gys2) -> Glycogen synthesis (dashed line)
18. Tbc1d1 -| (Rab8a, Rab2a, Rab10, Rab11b, Rab14)
19. (Rab8a, Rab2a, Rab10, Rab11b, Rab14) -> (Slc2a4, Slc2a1, Slc2a3, Slc2a2)
20. (Pfkfb2, Pfkfb1, Pfkfb3, Pfkfb4) -> Glycolysis/Gluconeogenesis (dashed line)
21. (Mlst8, Mtor, Rptor) -> Hif1a (dashed line)
22. (Mlst8, Mtor, Rptor) -> (Rps6kb2, Rps6kb1)
23. (Mlst8, Mtor, Rptor) -| Eif4ebp1
24. (Mlst8, Mtor, Rptor) -| Ulk1
25. Hif1a -> VEGF signaling Angiogenesis (dashed line)
26. (Rps6kb2, Rps6kb1) -> Rps6
27. (Rps6kb2, Rps6kb1) -> Eif4b
28. Rps6 -> Cell Growth & protein synethesis (dashed line)
29. Eif4b -> Cell Growth & protein synethesis (dashed line)
30. Eif4ebp1 -| (Eif4e, Eif4e2, Eif4e1b)
31. Ulk1 -> Autophagy (dashed line)
32. (Tsc2, Tsc1) -| Rheb
33. Rheb -> (Mlst8, Mtor, Rptor)
34. (Col4a1, Col5a3, Thbs4, Col5a1, Col11a2, Lamb3, Tnn, Col1a2, Ibsp, Col5a2, Col4a6, Thbs3, Lama2, Col2a1, Col4a4, Lama4, Lama5, Chad, Tnxb, Col1a1, Lama1, Vwf, Col3a1, Lamc3, Thbs2, Spp1, Fn1, Col11a1, Vtn, Comp, Lamc1, Lamb2, Lama3, Lamb1-1, Reln, Col4a2, Col6a2, LOC235580, Thbs1, Lamc2, Tnc, Tnr) -> (Pelo, Itga11, Itga7, Itgam, Itga2, Itga5, Itgad, Itga10, Itga3, Itga6, Itgav, Itgax, Itga2b, Itga4, Itga8, Itgae, Itga9, Itgal)
35. Ptk2 -> (Pik3ip1, Pik3cb, Pik3cd, Pik3ca, Pik3r4, Pik3r1, Pik3r2)
36. (Pik3ip1, Pik3cb, Pik3cd, Pik3ca, Pik3r4, Pik3r1, Pik3r2) -> PIP3
37. PIP3 -> Pdk1 (Pdpk1)
38. PIP3 -> (Akt3, Akt1, Akt2)
39. Pdk1 (Pdpk1) -> (Akt3, Akt1, Akt2)
40. (Akt3, Akt1, Akt2) -| (Tsc2, Tsc1)
41. (Akt3, Akt1, Akt2) -| Akt1s1
42. (Akt3, Akt1, Akt2) -| Gsk3b
43. (Akt3, Akt1, Akt2) -| Cdkn1a
44. (Akt3, Akt1, Akt2) -| Foxo3
45. (Akt3, Akt1, Akt2) -| Bad
46. (Akt3, Akt1, Akt2) -| Casp9
47. (Akt3, Akt1, Akt2) -> Ikbkg
48. (Akt3, Akt1, Akt2) -> Mdm2
49. (Akt3, Akt1, Akt2) -> (Atf2, Creb3, Creb1, Atf4, Creb3l2, Creb3l3, Atf6b, Creb3l1, Creb3l4, Creb5)
50. (Akt3, Akt1, Akt2) -> Nos3
51. Akt1s1 -| (Mlst8, Mtor, Rptor)
52. Gsk3b -> Glycolysis/Gluconeogenesis (dashed line)
53. Bad -> Cell curvival (dashed line)
54. Casp9 -> Cell curvival (dashed line)
55. Ikbkg -> Cell curvival (dashed line)
56. Mdm2 -> Cell curvival (dashed line)
57. (Atf2, Creb3, Creb1, Atf4, Creb3l2, Creb3l3, Atf6b, Creb3l1, Creb3l4, Creb5) -> Cell curvival (dashed line)
58. Energy stress -> (Stk11, Strada, Cab39, Cab39l)
59. (Stk11, Strada, Cab39, Cab39l) -> (Prkaa (Prkaa1), Prkaa2)
60. Eif4e2 -> Cell Growth & protein synethesis (dashed line)
61. Hypoxia -> Ddit4
62. Ddit4 -> (Tsc2, Tsc1)
63. (Efna1, Fgf (Fgf1), Fgf11, Fgf10, Efna2, Egf, Fgf12, Csf1, Angpt4, Angpt2, Angpt1, Vegfa, Efna3, Efna4, Efna5, Fgf14, Fgf13, Fgf15, Fgf17, Fgf18, Fgf2, Fgf3, Fgf4, Fgf6, Fgf7, Fgf8, Fgf9, Figf (Vegfd), Hgf, Ifg1 (Igf1), Ins1, Ins2, Kitl, Kik1b4 (Klra3), Vegfc, Vegfb, Pdgfb, Pgf, Pdgfa, Ngf, Pdgfc, Fgf21, Fgf23 (Psmb6-ps), Fgf22, Pdgfd, Fgf20, Fgf16) -> (Fgfr2, Kdr, Insr, Fgfr3, Igf1r, Kit, Fgfr1, Epha2, Egfr, Csf1r, Fgfr4, Flt1, Flt4, Ngfr, Met, Pdgfra, Pdgfrb, Tek)
64. (Fgfr2, Kdr, Insr, Fgfr3, Igf1r, Kit, Fgfr1, Epha2, Egfr, Csf1r, Fgfr4, Flt1, Flt4, Ngfr, Met, Pdgfra, Pdgfrb, Tek) -> Grb2
65. (Fgfr2, Kdr, Insr, Fgfr3, Igf1r, Kit, Fgfr1, Epha2, Egfr, Csf1r, Fgfr4, Flt1, Flt4, Ngfr, Met, Pdgfra, Pdgfrb, Tek) -> (Irs1, Irs4, Irs3, Irs2)
66. Grb2 -> Sos1
67. Sos1 -> (Nras, Kras, Hras)
68. (Nras, Kras, Hras) -> Raf1
69. (Nras, Kras, Hras) -> (Pik3ip1, Pik3cb, Pik3cd, Pik3ca, Pik3r4, Pik3r1, Pik3r2)
70. Raf1 -> Mapk1
71. (Irs1, Irs4, Irs3, Irs2) -> (Pik3ip1, Pik3cb, Pik3cd, Pik3ca, Pik3r4, Pik3r1, Pik3r2)
72. (Irs1, Irs4, Irs3, Irs2) -> (Pik3c2b, Pik3c2a, Pik3c2g)
73. (Pik3c2b, Pik3c2a, Pik3c2g) -> PIP3
74. (Gm2436, Ppp2cb, Ppp2ca, Gm2446, Ppp2r5d, Ppp2r5b, Ppp2r2b, Ppp2r1b, Ppp2r3d, Ppp2r3a, Ppp2r5c, Ppp2r5e, Ppp2r2c, Ppp2r1a, Ppp2r2d, ppp2r5a, Ppp2r3c) -| (Prkaa (Prkaa1), Prkaa2)
75. (Gm2436, Ppp2cb, Ppp2ca, Gm2446, Ppp2r5d, Ppp2r5b, Ppp2r2b, Ppp2r1b, Ppp2r3d, Ppp2r3a, Ppp2r5c, Ppp2r5e, Ppp2r2c, Ppp2r1a, Ppp2r2d, ppp2r5a, Ppp2r3c) -> (Akt3, Akt1, Akt2)
76. Cdkn1b -> Cell cycle (dashed line)
77. Pten -| PIP3
78. NO -| Irs1
79. Insulin -> (Ins1, Ins2 (Nr2c1))
80. (Ins1, Ins2 (Nr2c1)) -> Insr (Eif4a-ps7)
81. Insr (Eif4a-ps7) -> (Irs1, Irs4, Irs3, Irs2)
82. Foxo1 -> Cell cycle (dashed line)
83. (Gh, Csf3, Epo, Ifna2, Ifna1, Ifna11, Ifna4, Ifna5, Ifna6, Ifna7, Ifna9, Ifnab, Ifnb1, Il2, Osm, Prl, Ifna13, Gm12597, Ifna12, Ifna14) -> (Prlr, Il2rg, Il3ra, Epor, Osmr, Il4ra, Csf3r, Ifnar2, Il7r, Ghr, Il6ra, Il2rb, Il2ra, Ifnar1)
84. (Jak3, Jak2, Jak1) -> (Pik3ip1, Pik3cb, Pik3cd, Pik3ca, Pik3r4, Pik3r1, Pik3r2)
85. Crtc2 -> (Akt3, Akt1, Akt2)
86. (Gm15776 (Gng5-ps), Gnb2, Gnb1, Gm5741 (Gng14), Gnb4, Gngt1, Gng10, Gng12, Gnb3, Gng2, Gng3, Gng4, Gng5, Gng7, Gng8, Gngt2, Gng13, Gng11) -> (Pik3r5, Pik3cg)
87. (Pik3r5, Pik3cg) -> PIP3
88. (Phllp1 (Phlpp1), Phlpp2) -| (Akt3, Akt1, Akt2)
89. Hsp90ab1 -> (Akt3, Akt1, Akt2)
90. (Tcl1, Mtcp1, Tcl1b1, Tcl1b4) -> (Akt3, Akt1, Akt2)
91. Chemokines, Homones, Neurotransmitters -> (Chrm1, Lpar1, F2r, Chrm2, Lpar5, Lpar2, Lpar3, Lpar6, Lpar4)
92. Nos2 -> Cell proliferation Angiogenesis DNA repair (dashed line)

Also drawn, without a connecting line: (Itgb6, Itgb4, Itgb8, Itgb3, Itgb2, Itgb7, Itgb1, Itgb5); Hif2a (Epas1); Hif3a; Map2k1; Mapk2k2 (Map2k2); Mapk3; Ikbkb; Nos1

Genes and proteins (329): Col4a1, Tsc2, Col5a3, Thbs4, Prlr, Sos1, Col5a1, Itgb6, Pelo, Jak3, Il2rg, Itga11, Col11a2, Lamb3, Grb2, Tnn, Stk11, Gh, Il3ra, Epor, Itga7, Itgam, Col1a2, Pik3ip1, Ibsp, Col5a2, Osmr, Col4a6, Thbs3, Itga2, Lama2, Col2a1, Col4a4, Csf3, Itgb4, Itga5, Lama4, Itgb8, Itgad, Itgb3, Lama5, Ptk2, Chad, Itga10, Tnxb, Itga3, Col1a1, Itga6, Epo, Itgav, Lama1, Vwf, Col3a1, Akt3, Itgax, Itgb2, Il4ra, Itga2b, Csf3r, Ifnar2, Lamc3, Il7r, Thbs2, Itgb7, Ifna2, Spp1, Fn1, Ddit4, Col11a1, Itga4, Jak2, Jak1, Vtn, Ifna1, Ifna11, Akt1, Pik3cb, Pik3cd, Ghr, Il6ra, Comp, Lamc1, Lamb2, Il2rb, Pik3ca, Lama3, Il2ra, Pten, Lamb1, Reln, Pik3r4, Col4a2, Tsc1, Itgb1, Itga8, Itgae, Itga9, Col6a2, Itgb5, Thbs1, Itgal, Akt2, Pik3r1, Pik3r2, Lamc2, Tnc, Ifnar1, Tnr, Pik3r5, Efna1, Fgf1, Fgf11, Fgf10, Efna2, Egf, Fgf12, Csf1, Angpt4, Angpt2, Angpt1, Vegfa, Efna3, Efna4, Efna5, Fgf14, Fgf13, Fgf15, Fgf17, Fgf18, Fgf2, Fgf3, Fgf4, Fgf6, Fgf7, Fgf8, Fgf9, Vegfd, Hgf, Igf1, Ins1, Ins2, Kitl, Klra3, Vegfc, Vegfb, Pdgfb, Pgf, Pdgfa, Ngf, Pdgfc, Fgf21, Psmb6-ps, Fgf22, Pdgfd, Fgf20, Fgf16, Fgfr2, Kdr, Insr, Fgfr3, Igf1r, Kit, Fgfr1, Epha2, Egfr, Csf1r, Fgfr4, Flt1, Flt4, Ngfr, Met, Pdgfra, Pdgfrb, Tek, Akt1s1, Ifna4, Ifna5, Ifna6, Ifna7, Ifna9, Ifnab, Ifnb1, Il2, Osm, Prl, Ifna13, Gm12597, Ifna12, Ifna14, Chrm1, Lpar1, F2r, Chrm2, Lpar5, Lpar2, Lpar3, Lpar6, Lpar4, Gng5-ps, Gnb2, Gnb1, Gng14, Gnb4, Gngt1, Gng10, Gng12, Gnb3, Gng2, Gng3, Gng4, Gng5, Gng7, Gng8, Gngt2, Gng13, Gng11, Pik3cg, Nras, Kras, Hras, Strada, Cab39, Cab39l, Prkaa1, Prkaa2, Mlst8, Rheb, Mtor, Rptor, Hif1a, Ulk1, Crtc2, Cdc37, Hsp90ab1, Phlpp1, Tcl1, Pdpk1, Gm2436, Ppp2cb, Ppp2ca, Gm2446, Ppp2r5d, Ppp2r5b, Ppp2r2b, Ppp2r1b, Ppp2r3d, Ppp2r3a, Ppp2r5c, Ppp2r5e, Ppp2r2c, Ppp2r1a, Ppp2r2d, Ppp2r5a, Ppp2r3c, Hsp90aa1, Hsp90b1, Phlpp2, Mtcp1, Tcl1b1, Tcl1b4, Raf1, Map2k2, Map2k1, Mapk1, Mapk3, Gsk3b, Foxo3, Foxo1, Ikbkb, Bad, Casp9, Mdm2, Ikbkg, Cdkn1b, Cdkn1a, Atf2, Creb3, Creb1, Atf4, Creb3l2, Creb3l3, Atf6b, Creb3l1, Creb3l4, Creb5, Nos3, Tbc1d1, Rab8a, Rab2a, Rab10, Rab11b, Rab14, Slc2a4, Slc2a1, Slc2a3, Slc2a2, Ppargc1a, Gys1, Gys2, Pfkfb2, Pfkfb1, Pfkfb3, Pfkfb4, Lipe, Srebf1, Foxa1, Acaca, Elavl1, Nos1, Nos2, Epas1, Hif3a, Rps6kb2, Eif4ebp1, Eif4b, Rps6kb1, Rps6, Eif4e, Eif4e2, Eif4e1b, Pik3c2b, Pik3c2a, Pik3c2g, Irs1, Irs4, Irs3, Irs2, Eif4a-ps7, Nr2c1

Metabolites: NO, Insulin

This is the pathway: Focal adhesion: PI3K-Akt-mTOR signaling pathway
Organism: Mus musculus. WikiPathways WP2841.
Classified as: signaling pathway; cell adhesion signaling pathway; mTOR signaling pathway; phosphatidylinositol 3-kinase signaling pathway

Cell-matrix adhesions play essential roles in important biological processes including cell motility, cell proliferation, cell differentiation, regulation of gene expression and cell survival. At the cell-extracellular matrix contact points, specialized structures are formed and termed focal adhesions, where bundles of actin filaments are anchored to transmembrane receptors of the integrin family through a multi-molecular complex of junctional plaque proteins. Some of the constituents of focal adhesions participate in the structural link between membrane receptors and the actin cytoskeleton, while others are signalling molecules, including different protein kinases and phosphatases, their substrates, and various adapter proteins. Integrin signaling is dependent upon the non-receptor tyrosine kinase activities of the FAK and src proteins as well as the adaptor protein functions of FAK, src and Shc to initiate downstream signaling events. These signalling events culminate in reorganization of the actin cytoskeleton; a prerequisite for changes in cell shape and motility, and gene expression. Similar morphological alterations and modulation of gene expression are initiated by the binding of growth factors to their respective receptors, emphasizing the considerable crosstalk between adhesion- and growth factor-mediated signalling.

Source: KEGG
http://www.genome.jp/kegg-bin/show_pathway?org_name=mmu&mapno=04151
http://www.genome.jp/kegg-bin/show_pathway?org_name=mmu&mapno=04150
http://www.genome.jp/kegg-bin/show_pathway?org_name=mmu&mapno=04152

Diagram labels: GLUT; DNA; Rab; ECM-receptor interactions; Metformin; PFK; Integrin alpha (ITGA); AMP/ATP or ADP/ATP; AICAR; mTOR; AMPK; Integrin beta (ITGB); REDD1; Growth factor; RTK; ULK; PP2A; MAPK signaling pathway; PI3K (class IA); Cytokine; CytokineR; JAK; PI3K (class II); CREB; GBy; PHLPP; GPCR; TCL1; PI3K (class IB)
Notes on components:
- Sos1: SOS1; son of sevenless homolog 1 (Drosophila)
- Jak3: CAV3; caveolin 3
- Grb2: GRB2; growth factor receptor-bound protein 2
- Ptk2: DOCK1; dedicator of cyto-kinesis
- Jak2: CAV2; caveolin 2
- Jak1: CAV1; caveolin 1 caveolae protein 22kD
- Akt1s1: SOS1; son of sevenless homolog 1 (Drosophila)
- Nras: SOS1; son of sevenless homolog 1 (Drosophila)
- Kras: SOS1; son of sevenless homolog 1 (Drosophila)
- Hras: SOS1; son of sevenless homolog 1 (Drosophila)
- Raf1: SOS1; son of sevenless homolog 1 (Drosophila)
- Mapk2k2 (Map2k2): SOS1; son of sevenless homolog 1 (Drosophila)
- Map2k1: SOS1; son of sevenless homolog 1 (Drosophila)
- Mapk1: SOS1; son of sevenless homolog 1 (Drosophila)
- Mapk3: SOS1; son of sevenless homolog 1 (Drosophila)
- Gsk3b: SOS1; son of sevenless homolog 1 (Drosophila)
- Foxo3: SOS1; son of sevenless homolog 1 (Drosophila)
- Foxo1: SOS1; son of sevenless homolog 1 (Drosophila)
- Ikbkb: SOS1; son of sevenless homolog 1 (Drosophila)
- Bad: SOS1; son of sevenless homolog 1 (Drosophila)
- Casp9: SOS1; son of sevenless homolog 1 (Drosophila)
- Mdm2: SOS1; son of sevenless homolog 1 (Drosophila)
- Ikbkg: SOS1; son of sevenless homolog 1 (Drosophila)
- Cdkn1b: SOS1; son of sevenless homolog 1 (Drosophila)
- Cdkn1a: SOS1; son of sevenless homolog 1 (Drosophila)
- Nos3: SOS1; son of sevenless homolog 1 (Drosophila)
- Nos1: SOS1; son of sevenless homolog 1 (Drosophila)
- Nos2: SOS1; son of sevenless homolog 1 (Drosophila)
- Insr (Eif4a-ps7): GRB2; growth factor receptor-bound protein 2
- Ins1: GRB2; growth factor receptor-bound protein 2
- Ins2 (Nr2c1): GRB2; growth factor receptor-bound protein 2
References:
- Stupack DG et al. (2002) Get a ligand, get a life: integrins, signaling and cell survival. J Cell Sci. PMID 12235283
- Lee JW et al. (2004) Mitogenic signal transduction by integrin- and growth factor receptor-mediated pathways. Mol Cells. PMID 15179030
- Hlobilková A et al. (2003) The mechanism of action of the tumour suppressor gene PTEN. Biomed Pap Med Fac Univ Palacky Olomouc Czech Repub. PMID 15034601
- Vanhaesebroeck B et al. (2000) The PI3K-PDK1 connection: more than just a road to PKB. Biochem J. PMID 10698680
- Nicholson KM et al. (2002) The protein kinase B/Akt signalling pathway in human malignancy. Cell Signal. PMID 11882383
- Oloumi A et al. (2004) Regulation of E-cadherin expression and beta-catenin/Tcf transcriptional activity by the integrin-linked kinase. Biochim Biophys Acta. PMID 15053919
- Comoglio PM et al. (2003) Interactions between growth factor receptors and adhesion molecules: breaking the rules. Curr Opin Cell Biol. PMID 14519391
- Petit V et al. (2000) Focal adhesions: structure and dynamics. Biol Cell. PMID 11229600
- Turner CE (2000) Paxillin and focal adhesion signalling. Nat Cell Biol. PMID 11146675
- Schlaepfer DD et al. (2004) Multiple connections link FAK to cell motility and invasion. Curr Opin Genet Dev. PMID 15108811
- Burridge K et al. (2004) Rho and Rac take center stage. Cell. PMID 14744429
- Guo W et al. (2004) Integrin signalling during tumour progression. Nat Rev Mol Cell Biol. PMID 15459662
- Danen EH et al. (2001) Fibronectin, integrins, and growth control. J Cell Physiol. PMID 11573199
- Mitra SK et al. (2005) Focal adhesion kinase: in command and control of cell motility. Nat Rev Mol Cell Biol. PMID 15688067
- Parsons JT (2003) Focal adhesion kinase: the first ten years. J Cell Sci. PMID 12640026
- Berman AE et al. (2003) Integrins: structure and signaling. Biochemistry (Mosc). PMID 14756624
- Schmitz AA et al. (2000) Rho GTPases: signaling, migration, and invasion. Exp Cell Res. PMID 11082269